# Neck
Organism: Homo sapiens
Source: UniProt tissue, tissue

Members (6):
1. BRDT, CABLES1, MMP14, RNASE9, SPACA6, TMPRSS11E